Reaction: 1,2-Diacyl-sn-glycerol(16:1(9Z)/20:5(5Z,8Z,11Z,14Z,17Z)) (MNXM1091529) + Phosphatidylcholine(14:0/20:4(5Z,8Z,11Z,14Z)) (MNXM1093713) = 1-14:0-2-lysophosphatidylcholine (MNXM1091648) + Triacylglycerol (16:1(9Z)/20:5(5Z,8Z,11Z,14Z,17Z)/20:4(5Z,8Z,11Z,14Z)) (MNXM1094209)
Not balanced or not checked.

The same reaction in each source database:
- BiGG: 1-14:0-2-lysophosphatidylcholine + Triacylglycerol (16:1(9Z)/20:5(5Z,8Z,11Z,14Z,17Z)/20:4(5Z,8Z,11Z,14Z)) = 1,2-Diacyl-sn-glycerol(16:1(9Z)/20:5(5Z,8Z,11Z,14Z,17Z)) + Phosphatidylcholine(14:0/20:4(5Z,8Z,11Z,14Z))

Names: Phospholipid: diacylglycerol acyltransferase (16:1(9Z)/20:5(5Z,8Z,11Z,14Z,17Z)/20:4(5Z,8Z,11Z,14Z))

Source identifiers: BiGG PLDAGAT_HDE_EPA_ARA_PC_1_c
MetaNetX MNXR161228
